4-toluenecarboxylate degradation (MetaCyc pathway; reactions matched in BKMS-react)

1. 4-carboxybenzaldehyde + NADH = 4-carboxybenzyl alcohol + NAD+
   enzyme: alcohol dehydrogenase (EC 1.1.1.1) [Homo sapiens ADH1A, ADH1B, ADH1C, ADH6, ADH7, ADH5; Mus musculus Adh1, Adh7, Adh5; Saccharomyces cerevisiae S288C ADH1, ADH2, ADH3, ADH4, ADH5, SFA1; Escherichia coli K-12 yiaY, adhE, adhP, eutG, frmA; Arabidopsis thaliana ADH1, At1g22430, At1g22440, At1g32780, At1g64710, At4g22110, At5g24760, At5g42250, ADH2]; 4-(hydroxymethyl)benzenesulfonate dehydrogenase (EC 1.1.1.257);  (EC 1.1.1.M5)
   note: natural substrates
   ids: MetaCyc COLCYD-RXN; BRENDA BS139538
2. p-carboxybenzaldehyde + NAD+ + H2O = p-carboxybenzoate + NADH
   enzyme:  (EC 1.2.1); succinate-semialdehyde dehydrogenase (NAD+) (EC 1.2.1.24) [Homo sapiens ALDH2, ALDH5A1; Mus musculus Aldh2, Aldh5a1; Escherichia coli K-12 puuC; Arabidopsis thaliana ALDH5F1]; benzaldehyde dehydrogenase (NAD+) (EC 1.2.1.28) [Homo sapiens ALDH1A1, ALDH1B1, ALDH3A1, ALDH3B1; Mus musculus Aldh1a1, Aldh1b1, Aldh3a1, Aldh3b1; Bacillus subtilis subsp. subtilis str. 168 yfmT]; aldehyde dehydrogenase (NAD+) (EC 1.2.1.3) [Homo sapiens ALDH1A1, ALDH1B1, ALDH3A2, ALDH3B2, ALDH7A1, ALDH9A1, ALDH2; Mus musculus Aldh1a1, Aldh1a7, Aldh1b1, Aldh3a2, Aldh3b2, Aldh3b3, Aldh7a1, Aldh9a1, Aldh2; Saccharomyces cerevisiae S288C ALD2, ALD3, HFD1; Arabidopsis thaliana ALDH22A1, ALDH2B4, ALDH2B7, ALDH2C4, ALDH3F1, ALDH3H1, ALDH3I1, ALDH7B4; Bacillus subtilis subsp. subtilis str. 168 ywdH, aldX, dhaS, aldY]; aminomuconate-semialdehyde dehydrogenase (EC 1.2.1.32) [Homo sapiens ALDH8A1; Mus musculus Aldh8a1]; salicylaldehyde dehydrogenase (EC 1.2.1.65)
   note: natural substrates
   ids: MetaCyc CYDTER-RXN; SABIO-RK 10352; BRENDA BS231508
3. 4-methylbenzoate + NADH + O2 = 4-carboxybenzylalcohol + NAD+ + H2O
   enzyme:  (EC 1.14.99); 4-methoxybenzoate monooxygenase (O-demethylating) (EC 1.14.99.15)
   note: natural substrates
   ids: MetaCyc TCCOL-RXN; BRENDA BS287956
Gene names in square brackets are Swiss-Prot proteins with that EC number.